Misonidazole
organism not stated, Comparative Toxicogenomics Database, MeSH D008920

Misonidazole results in decreased activity of protein:
- XDH (PMID 6896706)

Interactions in context:
- XDH protein affects the metabolism of Misonidazole (PMID 6771029)
- XDH protein results in increased reduction of Misonidazole (PMID 6897358)
